One subsystem of iSDY_1059, a genome-scale metabolic model of Shigella dysenteriae Sd197: 234 reactions and 22 genes (part 1 of 2).

1. Acyl-(acyl carrier protein):phosphate acyltransferase (C12:0)
   Dodecanoyl-ACP (n-C12:0ACP) + H+ + Phosphate -> Acyl carrier protein + Dodecanoly-phosphate (n-C12:0)  (cytosol)
   Genes: acpP [SDY_2056] and plsX [SDY_2060]
   MetaNetX MNXR95395

2. Acyl-phosphate:glycerol-3-phosphate acyltransferase (C12:0)
   Dodecanoly-phosphate (n-C12:0) + Glycerol 3-phosphate -> 1-dodecanoyl-sn-glycerol 3-phosphate + H+ + Phosphate  (cytosol)
   Genes: ygiH [SDY_3242]
   MetaNetX MNXR95869

3. 1-tetradecanoyl-sn-glycerol 3-phosphate O-acyltransferase (n-C12:0), EC 2.3.1.51
   1-dodecanoyl-sn-glycerol 3-phosphate + Dodecanoyl-ACP (n-C12:0ACP) -> Acyl carrier protein + 1,2-didodecanoyl-sn-glycerol 3-phosphate  (cytosol)
   Genes: plsC [SDY_3219]
   MetaNetX MNXR95558

4. CDP-diacylglycerol synthetase (n-C12:0), EC 2.7.7.41
   CTP + H+ + 1,2-didodecanoyl-sn-glycerol 3-phosphate -> CDP-1,2-didodecanoylglycerol + Diphosphate  (cytosol)
   Genes: cdsA [SDY_0191]
   MetaNetX MNXR97154

5. Phosphatidylglycerol synthase (n-C12:0), EC 2.7.8.5
   CDP-1,2-didodecanoylglycerol + Glycerol 3-phosphate -> CMP + H+ + Phosphatidylglycerophosphate (didodecanoyl, n-C12:0)  (cytosol)
   Genes: pgsA [SDY_1106]
   MetaNetX MNXR102589

6. Phosphatidylglycerol phosphate phosphatase (n-C14:0), EC 3.1.3.27
   H2O + Phosphatidylglycerophosphate (didodecanoyl, n-C12:0) -> Phosphatidylglycerol (didodecanoyl, n-C12:0) + Phosphate  (cytosol)
   Genes: pgpB [SDY_1354] or pgpA [SDY_0316]
   MetaNetX MNXR102560

7. Lysophospholipase L2 (acyltransferase, 2-acyl-glycerophosphoethanolamine, n-C12:0)
   2-Acyl-sn-glycero-3-phosphoethanolamine (n-C12:0) + Phosphatidylglycerol (didodecanoyl, n-C12:0) -> Acyl phosphatidylglycerol (n-C12:0) + Sn-Glycero-3-phosphoethanolamine  (cytosol)
   Genes: pldB [SDY_3918]
   MetaNetX MNXR101169

8. Lysophospholipase L2 (acyltransferase, 2-acyl-glycerophosphoglycerol, n-C12:0)
   2-Acyl-sn-glycero-3-phosphoglycerol (n-C12:0) + Phosphatidylglycerol (didodecanoyl, n-C12:0) -> Acyl phosphatidylglycerol (n-C12:0) + Glycerophosphoglycerol  (cytosol)
   Genes: pldB [SDY_3918]
   MetaNetX MNXR101176

9. Phosphatidylserine syntase (n-C12:0), EC 2.7.8.8
   CDP-1,2-didodecanoylglycerol + L-Serine -> CMP + H+ + Phosphatidylserine (didodecanoyl, n-C12:0)  (cytosol)
   Genes: pssA [SDY_2828]
   MetaNetX MNXR103266

10. Phosphatidylserine decarboxylase (n-C12:0), EC 4.1.1.65
   H+ + Phosphatidylserine (didodecanoyl, n-C12:0) -> CO2 + Phosphatidylethanolamine (didodecanoyl, n-C12:0)  (cytosol)
   Genes: psd [SDY_4432]
   MetaNetX MNXR103229

11. Phosphatidate phosphatase (n-C12:0)
   H2O + 1,2-didodecanoyl-sn-glycerol 3-phosphate -> 1,2-Diacyl-sn-glycerol (didodecanoyl, n-C12:0) + Phosphate  (cytosol)
   Genes: pgpB [SDY_1354]
   MetaNetX MNXR102347

12. Diacylglycerol kinase (n-C12:0)
   1,2-Diacyl-sn-glycerol (didodecanoyl, n-C12:0) + ATP -> ADP + H+ + 1,2-didodecanoyl-sn-glycerol 3-phosphate  (cytosol)
   Genes: dgkA [SDY_4532]
   MetaNetX MNXR97091

13. Acylphosphatase (C12:0)
   Dodecanoly-phosphate (n-C12:0) + H2O -> Dodecanoate (n-C12:0) + 2 H+ + Phosphate  (cytosol)
   Genes: SDY_0943
   MetaNetX MNXR95876

14. 2-acyl-glycerophospho-ethanolamine acyltransferase (n-C12:0)
   2-Acyl-sn-glycero-3-phosphoethanolamine (n-C12:0) + ATP + Dodecanoate (n-C12:0) -> AMP + Phosphatidylethanolamine (didodecanoyl, n-C12:0) + Diphosphate  (cytosol)
   Genes: aas [SDY_3053]
   MetaNetX MNXR94757

15. 2-acyl-glycerophospho-glycerol acyltransferase (n-C12:0)
   2-Acyl-sn-glycero-3-phosphoglycerol (n-C12:0) + ATP + Dodecanoate (n-C12:0) -> AMP + Phosphatidylglycerol (didodecanoyl, n-C12:0) + Diphosphate  (cytosol)
   Genes: aas [SDY_3053]
   MetaNetX MNXR94771

16. Acyl-(acyl carrier protein):phosphate acyltransferase (C14:0)
   H+ + Myristoyl-ACP (n-C14:0ACP) + Phosphate -> Acyl carrier protein + Tetradecanoyl-phosphate (n-C14:0)  (cytosol)
   Genes: acpP [SDY_2056] and plsX [SDY_2060]
   MetaNetX MNXR95396

17. Acyl-phosphate:glycerol-3-phosphate acyltransferase (C14:0)
   Glycerol 3-phosphate + Tetradecanoyl-phosphate (n-C14:0) -> 1-tetradecanoyl-sn-glycerol 3-phosphate + H+ + Phosphate  (cytosol)
   Genes: ygiH [SDY_3242]
   MetaNetX MNXR95870

18. 1-tetradecanoyl-sn-glycerol 3-phosphate O-acyltransferase (n-C14:0), EC 2.3.1.51
   1-tetradecanoyl-sn-glycerol 3-phosphate + Myristoyl-ACP (n-C14:0ACP) -> Acyl carrier protein + 1,2-ditetradecanoyl-sn-glycerol 3-phosphate  (cytosol)
   Genes: plsC [SDY_3219]
   MetaNetX MNXR95559

19. CDP-diacylglycerol synthetase (n-C14:0), EC 2.7.7.41
   CTP + H+ + 1,2-ditetradecanoyl-sn-glycerol 3-phosphate -> CDP-1,2-ditetradecanoylglycerol + Diphosphate  (cytosol)
   Genes: cdsA [SDY_0191]
   MetaNetX MNXR97155

20. Phosphatidylglycerol synthase (n-C14:0)
   CDP-1,2-ditetradecanoylglycerol + Glycerol 3-phosphate -> CMP + H+ + Phosphatidylglycerophosphate (ditetradecanoyl, n-C14:0)  (cytosol)
   Genes: pgsA [SDY_1106]
   MetaNetX MNXR102590

21. Phosphatidylglycerol phosphate phosphatase (n-C14:0)
   H2O + Phosphatidylglycerophosphate (ditetradecanoyl, n-C14:0) -> Phosphatidylglycerol (ditetradecanoyl, n-C14:0) + Phosphate  (cytosol)
   Genes: pgpB [SDY_1354] or pgpA [SDY_0316]
   MetaNetX MNXR102561

22. Lysophospholipase L2 (acyltransferase, 2-acyl-glycerophosphoethanolamine, n-C14:0)
   2-Acyl-sn-glycero-3-phosphoethanolamine (n-C14:0) + Phosphatidylglycerol (ditetradecanoyl, n-C14:0) -> Acyl phosphatidylglycerol (n-C14:0) + Sn-Glycero-3-phosphoethanolamine  (cytosol)
   Genes: pldB [SDY_3918]
   MetaNetX MNXR101170

23. Lysophospholipase L2 (acyltransferase, 2-acyl-glycerophosphoglycerol, n-C14:0)
   2-Acyl-sn-glycero-3-phosphoglycerol (n-C14:0) + Phosphatidylglycerol (ditetradecanoyl, n-C14:0) -> Acyl phosphatidylglycerol (n-C14:0) + Glycerophosphoglycerol  (cytosol)
   Genes: pldB [SDY_3918]
   MetaNetX MNXR101177

24. Phosphatidylserine syntase (n-C14:0)
   CDP-1,2-ditetradecanoylglycerol + L-Serine -> CMP + H+ + Phosphatidylserine (ditetradecanoyl, n-C14:0)  (cytosol)
   Genes: pssA [SDY_2828]
   MetaNetX MNXR103267

25. Phosphatidylserine decarboxylase (n-C14:0)
   H+ + Phosphatidylserine (ditetradecanoyl, n-C14:0) -> CO2 + Phosphatidylethanolamine (ditetradecanoyl, n-C14:0)  (cytosol)
   Genes: psd [SDY_4432]
   MetaNetX MNXR103230

26. Phosphatidate phosphatase (n-C14:0)
   H2O + 1,2-ditetradecanoyl-sn-glycerol 3-phosphate -> 1,2-Diacyl-sn-glycerol (ditetradecanoyl, n-C14:0) + Phosphate  (cytosol)
   Genes: pgpB [SDY_1354]
   MetaNetX MNXR102348

27. Diacylglycerol kinase (n-C14:0)
   1,2-Diacyl-sn-glycerol (ditetradecanoyl, n-C14:0) + ATP -> ADP + H+ + 1,2-ditetradecanoyl-sn-glycerol 3-phosphate  (cytosol)
   Genes: dgkA [SDY_4532]
   MetaNetX MNXR97092

28. Acylphosphatase (C14:0)
   H2O + Tetradecanoyl-phosphate (n-C14:0) -> 2 H+ + Phosphate + Tetradecanoate (n-C14:0)  (cytosol)
   Genes: SDY_0943
   MetaNetX MNXR95877

29. 2-acyl-glycerophospho-ethanolamine acyltransferase (n-C14:0)
   2-Acyl-sn-glycero-3-phosphoethanolamine (n-C14:0) + ATP + Tetradecanoate (n-C14:0) -> AMP + Phosphatidylethanolamine (ditetradecanoyl, n-C14:0) + Diphosphate  (cytosol)
   Genes: aas [SDY_3053]
   MetaNetX MNXR94758

30. 2-acyl-glycerophospho-glycerol acyltransferase (n-C14:0)
   2-Acyl-sn-glycero-3-phosphoglycerol (n-C14:0) + ATP + Tetradecanoate (n-C14:0) -> AMP + Phosphatidylglycerol (ditetradecanoyl, n-C14:0) + Diphosphate  (cytosol)
   Genes: aas [SDY_3053]
   MetaNetX MNXR94772

31. Acyl-(acyl carrier protein):phosphate acyltransferase (C14:1)
   H+ + Phosphate + Cis-tetradec-7-enoyl-[acyl-carrier protein] (n-C14:1) -> Acyl carrier protein + Tetradecanoyl-phosphate (n-C14:1)  (cytosol)
   Genes: acpP [SDY_2056] and plsX [SDY_2060]
   MetaNetX MNXR95397

32. Acyl-phosphate:glycerol-3-phosphate acyltransferase (C14:1)
   Glycerol 3-phosphate + Tetradecanoyl-phosphate (n-C14:1) -> 1-tetradec-7-enoyl-sn-glycerol 3-phosphate + H+ + Phosphate  (cytosol)
   Genes: ygiH [SDY_3242]
   MetaNetX MNXR95871

33. 1-tetradec-7-enoyl-sn-glycerol 3-phosphate O-acyltransferase (n-C14:1), EC 2.3.1.51
   1-tetradec-7-enoyl-sn-glycerol 3-phosphate + Cis-tetradec-7-enoyl-[acyl-carrier protein] (n-C14:1) -> Acyl carrier protein + 1,2-ditetradec-7-enoyl-sn-glycerol 3-phosphate  (cytosol)
   Genes: plsC [SDY_3219]
   MetaNetX MNXR95560

34. CDP-diacylglycerol synthetase (n-C14:1), EC 2.7.7.41
   CTP + H+ + 1,2-ditetradec-7-enoyl-sn-glycerol 3-phosphate -> CDP-1,2-ditetradec-7-enoylglycerol + Diphosphate  (cytosol)
   Genes: cdsA [SDY_0191]
   MetaNetX MNXR97156

35. Phosphatidylglycerol synthase (n-C14:1)
   CDP-1,2-ditetradec-7-enoylglycerol + Glycerol 3-phosphate -> CMP + H+ + Phosphatidylglycerophosphate (ditetradec-7-enoyl, n-C14:1)  (cytosol)
   Genes: pgsA [SDY_1106]
   MetaNetX MNXR102591

36. Phosphatidylglycerol phosphate phosphatase (n-C14:1)
   H2O + Phosphatidylglycerophosphate (ditetradec-7-enoyl, n-C14:1) -> Phosphatidylglycerol (ditetradec-7-enoyl, n-C14:1) + Phosphate  (cytosol)
   Genes: pgpB [SDY_1354] or pgpA [SDY_0316]
   MetaNetX MNXR102562

37. Lysophospholipase L2 (acyltransferase, 2-acyl-glycerophosphoethanolamine, n-C14:1)
   2-Acyl-sn-glycero-3-phosphoethanolamine (n-C14:1) + Phosphatidylglycerol (ditetradec-7-enoyl, n-C14:1) -> Acyl phosphatidylglycerol (n-C14:1) + Sn-Glycero-3-phosphoethanolamine  (cytosol)
   Genes: pldB [SDY_3918]
   MetaNetX MNXR101171

38. Lysophospholipase L2 (acyltransferase, 2-acyl-glycerophosphoglycerol, n-C14:1)
   2-Acyl-sn-glycero-3-phosphoglycerol (n-C14:1) + Phosphatidylglycerol (ditetradec-7-enoyl, n-C14:1) -> Acyl phosphatidylglycerol (n-C14:1) + Glycerophosphoglycerol  (cytosol)
   Genes: pldB [SDY_3918]
   MetaNetX MNXR101178

39. Phosphatidylserine syntase (n-C14:1)
   CDP-1,2-ditetradec-7-enoylglycerol + L-Serine -> CMP + H+ + Phosphatidylserine (ditetradec-7-enoyl, n-C14:1)  (cytosol)
   Genes: pssA [SDY_2828]
   MetaNetX MNXR103268

40. Phosphatidylserine decarboxylase (n-C14:1)
   H+ + Phosphatidylserine (ditetradec-7-enoyl, n-C14:1) -> CO2 + Phosphatidylethanolamine (ditetradec-7-enoyl, n-C14:1)  (cytosol)
   Genes: psd [SDY_4432]
   MetaNetX MNXR103231

41. Phosphatidate phosphatase (n-C14:1)
   H2O + 1,2-ditetradec-7-enoyl-sn-glycerol 3-phosphate -> 1,2-Diacyl-sn-glycerol (ditetradec-7-enoyl, n-C14:1) + Phosphate  (cytosol)
   Genes: pgpB [SDY_1354]
   MetaNetX MNXR102349

42. Diacylglycerol kinase (n-C14:1)
   1,2-Diacyl-sn-glycerol (ditetradec-7-enoyl, n-C14:1) + ATP -> ADP + H+ + 1,2-ditetradec-7-enoyl-sn-glycerol 3-phosphate  (cytosol)
   Genes: dgkA [SDY_4532]
   MetaNetX MNXR97093

43. Acylphosphatase (C14:1)
   H2O + Tetradecanoyl-phosphate (n-C14:1) -> 2 H+ + Phosphate + Tetradecenoate (n-C14:1)  (cytosol)
   Genes: SDY_0943
   MetaNetX MNXR95878

44. 2-acyl-glycerophospho-ethanolamine acyltransferase (n-C14:1)
   2-Acyl-sn-glycero-3-phosphoethanolamine (n-C14:1) + ATP + Tetradecenoate (n-C14:1) -> AMP + Phosphatidylethanolamine (ditetradec-7-enoyl, n-C14:1) + Diphosphate  (cytosol)
   Genes: aas [SDY_3053]
   MetaNetX MNXR94759

45. 2-acyl-glycerophospho-glycerol acyltransferase (n-C14:1)
   2-Acyl-sn-glycero-3-phosphoglycerol (n-C14:1) + ATP + Tetradecenoate (n-C14:1) -> AMP + Phosphatidylglycerol (ditetradec-7-enoyl, n-C14:1) + Diphosphate  (cytosol)
   Genes: aas [SDY_3053]
   MetaNetX MNXR94773

46. Acyl-(acyl carrier protein):phosphate acyltransferase (C16:0)
   H+ + Palmitoyl-ACP (n-C16:0ACP) + Phosphate -> Acyl carrier protein + Hexadecanoyl-phosphate (n-C16:0)  (cytosol)
   Genes: acpP [SDY_2056] and plsX [SDY_2060]
   MetaNetX MNXR95398

47. Acyl-phosphate:glycerol-3-phosphate acyltransferase (C16:0)
   Glycerol 3-phosphate + Hexadecanoyl-phosphate (n-C16:0) -> 1-hexadecanoyl-sn-glycerol 3-phosphate + H+ + Phosphate  (cytosol)
   Genes: ygiH [SDY_3242]
   MetaNetX MNXR95872

48. 1-hexadecanoyl-sn-glycerol 3-phosphate O-acyltransferase (n-C16:0), EC 2.3.1.51
   1-hexadecanoyl-sn-glycerol 3-phosphate + Palmitoyl-ACP (n-C16:0ACP) -> Acyl carrier protein + 1,2-dihexadecanoyl-sn-glycerol 3-phosphate  (cytosol)
   Genes: plsC [SDY_3219]
   MetaNetX MNXR95561

49. CDP-diacylglycerol synthetase (n-C16:0), EC 2.7.7.41
   CTP + H+ + 1,2-dihexadecanoyl-sn-glycerol 3-phosphate -> CDP-1,2-dihexadecanoylglycerol + Diphosphate  (cytosol)
   Genes: cdsA [SDY_0191]
   MetaNetX MNXR97157

50. Phosphatidylglycerol synthase (n-C16:0), EC 2.7.8.5
   CDP-1,2-dihexadecanoylglycerol + Glycerol 3-phosphate -> CMP + H+ + Phosphatidylglycerophosphate (dihexadecanoyl, n-C16:0)  (cytosol)
   Genes: pgsA [SDY_1106]
   MetaNetX MNXR102592

51. Phosphatidylglycerol phosphate phosphatase (n-C16:0), EC 3.1.3.27
   H2O + Phosphatidylglycerophosphate (dihexadecanoyl, n-C16:0) -> Phosphatidylglycerol (dihexadecanoyl, n-C16:0) + Phosphate  (cytosol)
   Genes: pgpA [SDY_0316] or pgpB [SDY_1354]
   MetaNetX MNXR102563

52. Lysophospholipase L2 (acyltransferase, 2-acyl-glycerophosphoethanolamine, n-C16:0)
   2-Acyl-sn-glycero-3-phosphoethanolamine (n-C16:0) + Phosphatidylglycerol (dihexadecanoyl, n-C16:0) -> Acyl phosphatidylglycerol (n-C16:0) + Sn-Glycero-3-phosphoethanolamine  (cytosol)
   Genes: pldB [SDY_3918]
   MetaNetX MNXR101172

53. Lysophospholipase L2 (acyltransferase, 2-acyl-glycerophosphoglycerol, n-C16:0)
   2-Acyl-sn-glycero-3-phosphoglycerol (n-C16:0) + Phosphatidylglycerol (dihexadecanoyl, n-C16:0) -> Acyl phosphatidylglycerol (n-C16:0) + Glycerophosphoglycerol  (cytosol)
   Genes: pldB [SDY_3918]
   MetaNetX MNXR101179

54. Phosphatidylserine syntase (n-C16:0), EC 2.7.8.8
   CDP-1,2-dihexadecanoylglycerol + L-Serine -> CMP + H+ + Phosphatidylserine (dihexadecanoyl, n-C16:0)  (cytosol)
   Genes: pssA [SDY_2828]
   MetaNetX MNXR103269

55. Phosphatidylserine decarboxylase (n-C16:0), EC 4.1.1.65
   H+ + Phosphatidylserine (dihexadecanoyl, n-C16:0) -> CO2 + Phosphatidylethanolamine (dihexadecanoyl, n-C16:0)  (cytosol)
   Genes: psd [SDY_4432]
   MetaNetX MNXR103232

56. Phosphatidate phosphatase (n-C16:0), EC 3.1.3.4
   H2O + 1,2-dihexadecanoyl-sn-glycerol 3-phosphate -> 1,2-Diacyl-sn-glycerol (dihexadecanoyl, n-C16:0) + Phosphate  (cytosol)
   Genes: pgpB [SDY_1354]
   MetaNetX MNXR102350

57. Diacylglycerol kinase (n-C16:0), EC 2.7.1.107
   1,2-Diacyl-sn-glycerol (dihexadecanoyl, n-C16:0) + ATP -> ADP + H+ + 1,2-dihexadecanoyl-sn-glycerol 3-phosphate  (cytosol)
   Genes: dgkA [SDY_4532]
   MetaNetX MNXR97094

58. Acylphosphatase (C16:0)
   H2O + Hexadecanoyl-phosphate (n-C16:0) -> 2 H+ + Hexadecanoate (n-C16:0) + Phosphate  (cytosol)
   Genes: SDY_0943
   MetaNetX MNXR95879

59. 2-acyl-glycerophospho-ethanolamine acyltransferase (n-C16:0), EC 2.3.1.40
   2-Acyl-sn-glycero-3-phosphoethanolamine (n-C16:0) + ATP + Hexadecanoate (n-C16:0) -> AMP + Phosphatidylethanolamine (dihexadecanoyl, n-C16:0) + Diphosphate  (cytosol)
   Genes: aas [SDY_3053]
   MetaNetX MNXR94760

60. 2-acyl-glycerophospho-glycerol acyltransferase (n-C16:0)
   2-Acyl-sn-glycero-3-phosphoglycerol (n-C16:0) + ATP + Hexadecanoate (n-C16:0) -> AMP + Phosphatidylglycerol (dihexadecanoyl, n-C16:0) + Diphosphate  (cytosol)
   Genes: aas [SDY_3053]
   MetaNetX MNXR94774

61. Acyl-(acyl carrier protein):phosphate acyltransferase (C16:1)
   H+ + Cis-hexadec-9-enoyl-[acyl-carrier protein] (n-C16:1) + Phosphate -> Acyl carrier protein + Hexadecanoyl-phosphate (n-C16:1)  (cytosol)
   Genes: acpP [SDY_2056] and plsX [SDY_2060]
   MetaNetX MNXR95399

62. Acyl-phosphate:glycerol-3-phosphate acyltransferase (C16:1)
   Glycerol 3-phosphate + Hexadecanoyl-phosphate (n-C16:1) -> 1-hexadec-9-enoyl-sn-glycerol 3-phosphate + H+ + Phosphate  (cytosol)
   Genes: ygiH [SDY_3242]
   MetaNetX MNXR95873

63. 1-hexadec-7-enoyl-sn-glycerol 3-phosphate O-acyltransferase (n-C16:1), EC 2.3.1.51
   1-hexadec-9-enoyl-sn-glycerol 3-phosphate + Cis-hexadec-9-enoyl-[acyl-carrier protein] (n-C16:1) -> Acyl carrier protein + 1,2-dihexadec-9-enoyl-sn-glycerol 3-phosphate  (cytosol)
   Genes: plsC [SDY_3219]
   MetaNetX MNXR95564

64. CDP-diacylglycerol synthetase (n-C16:1), EC 2.7.7.41
   CTP + H+ + 1,2-dihexadec-9-enoyl-sn-glycerol 3-phosphate -> CDP-1,2-dihexadec-9-enoylglycerol + Diphosphate  (cytosol)
   Genes: cdsA [SDY_0191]
   MetaNetX MNXR97159

65. Phosphatidylglycerol synthase (n-C16:1), EC 2.7.8.5
   CDP-1,2-dihexadec-9-enoylglycerol + Glycerol 3-phosphate -> CMP + H+ + Phosphatidylglycerophosphate (dihexadec-9-enoyl, n-C16:1)  (cytosol)
   Genes: pgsA [SDY_1106]
   MetaNetX MNXR102594

66. Phosphatidylglycerol phosphate phosphatase (n-C16:1), EC 3.1.3.27
   H2O + Phosphatidylglycerophosphate (dihexadec-9-enoyl, n-C16:1) -> Phosphatidylglycerol (dihexadec-9-enoyl, n-C16:1) + Phosphate  (cytosol)
   Genes: pgpB [SDY_1354] or pgpA [SDY_0316]
   MetaNetX MNXR102565

67. Cyclopropane fatty acid synthase (Phosphatidylglycerol, n-C16:0), EC 2.1.1.79
   2 S-Adenosyl-L-methionine + Phosphatidylglycerol (dihexadec-9-enoyl, n-C16:1) -> 2 S-Adenosyl-L-homocysteine + Cyclopropane phosphatidylglycerol (dihexadec-9,10-cyclo-anoyl, n-C16:0 cyclo) + 2 H+  (cytosol)
   Genes: cfa [SDY_1887]
   MetaNetX MNXR96653

68. Lysophospholipase L2 (acyltransferase, 2-acyl-glycerophosphoethanolamine, n-C16:1)
   2-Acyl-sn-glycero-3-phosphoethanolamine (n-C16:1) + Phosphatidylglycerol (dihexadec-9-enoyl, n-C16:1) -> Acyl phosphatidylglycerol (n-C16:1) + Sn-Glycero-3-phosphoethanolamine  (cytosol)
   Genes: pldB [SDY_3918]
   MetaNetX MNXR101173

69. Lysophospholipase L2 (acyltransferase, 2-acyl-glycerophosphoglycerol, n-C16:1)
   2-Acyl-sn-glycero-3-phosphoglycerol (n-C16:1) + Phosphatidylglycerol (dihexadec-9-enoyl, n-C16:1) -> Acyl phosphatidylglycerol (n-C16:1) + Glycerophosphoglycerol  (cytosol)
   Genes: pldB [SDY_3918]
   MetaNetX MNXR101180

70. Phosphatidylserine syntase (n-C16:1), EC 2.7.8.8
   CDP-1,2-dihexadec-9-enoylglycerol + L-Serine -> CMP + H+ + Phosphatidylserine (dihexadec-9-enoyl, n-C16:1)  (cytosol)
   Genes: pssA [SDY_2828]
   MetaNetX MNXR103270

71. Phosphatidylserine decarboxylase (n-C16:1), EC 4.1.1.65
   H+ + Phosphatidylserine (dihexadec-9-enoyl, n-C16:1) -> CO2 + Phosphatidylethanolamine (dihexadec-9enoyl, n-C16:1)  (cytosol)
   Genes: psd [SDY_4432]
   MetaNetX MNXR103233

72. Cyclopropane fatty acid synthase (Phosphatidylethanolamine, n-C16:0), EC 2.1.1.79
   2 S-Adenosyl-L-methionine + Phosphatidylethanolamine (dihexadec-9enoyl, n-C16:1) -> 2 S-Adenosyl-L-homocysteine + Cyclopropane phosphatidylethanolamine (dihexadec-9,10-cyclo-anoyl, n-C16:0 cyclo) + 2 H+  (cytosol)
   Genes: cfa [SDY_1887]
   MetaNetX MNXR96652

73. Phosphatidate phosphatase (n-C16:1)
   H2O + 1,2-dihexadec-9-enoyl-sn-glycerol 3-phosphate -> 1,2-Diacyl-sn-glycerol (dihexadec-9-enoyl, n-C16:1) + Phosphate  (cytosol)
   Genes: pgpB [SDY_1354]
   MetaNetX MNXR102353

74. Diacylglycerol kinase (n-C16:1)
   1,2-Diacyl-sn-glycerol (dihexadec-9-enoyl, n-C16:1) + ATP -> ADP + H+ + 1,2-dihexadec-9-enoyl-sn-glycerol 3-phosphate  (cytosol)
   Genes: dgkA [SDY_4532]
   MetaNetX MNXR97097

75. Acylphosphatase (C16:1)
   H2O + Hexadecanoyl-phosphate (n-C16:1) -> 2 H+ + Hexadecenoate (n-C16:1) + Phosphate  (cytosol)
   Genes: SDY_0943
   MetaNetX MNXR95880

76. 2-acyl-glycerophospho-ethanolamine acyltransferase (n-C16:1)
   2-Acyl-sn-glycero-3-phosphoethanolamine (n-C16:1) + ATP + Hexadecenoate (n-C16:1) -> AMP + Phosphatidylethanolamine (dihexadec-9enoyl, n-C16:1) + Diphosphate  (cytosol)
   Genes: aas [SDY_3053]
   MetaNetX MNXR94761

77. 2-acyl-glycerophospho-glycerol acyltransferase (n-C16:1)
   2-Acyl-sn-glycero-3-phosphoglycerol (n-C16:1) + ATP + Hexadecenoate (n-C16:1) -> AMP + Phosphatidylglycerol (dihexadec-9-enoyl, n-C16:1) + Diphosphate  (cytosol)
   Genes: aas [SDY_3053]
   MetaNetX MNXR94775

78. Acyl-(acyl carrier protein):phosphate acyltransferase (C18:0)
   H+ + Octadecanoyl-ACP (n-C18:0ACP) + Phosphate -> Acyl carrier protein + Octadecanoyl-phosphate (n-C18:0)  (cytosol)
   Genes: acpP [SDY_2056] and plsX [SDY_2060]
   MetaNetX MNXR95400

79. Acyl-phosphate:glycerol-3-phosphate acyltransferase (C18:0)
   Glycerol 3-phosphate + Octadecanoyl-phosphate (n-C18:0) -> 1-octadecanoyl-sn-glycerol 3-phosphate + H+ + Phosphate  (cytosol)
   Genes: ygiH [SDY_3242]
   MetaNetX MNXR95874

80. 1-octadecanoyl-sn-glycerol 3-phosphate O-acyltransferase (n-C18:0), EC 2.3.1.51
   1-octadecanoyl-sn-glycerol 3-phosphate + Octadecanoyl-ACP (n-C18:0ACP) -> Acyl carrier protein + 1,2-dioctadecanoyl-sn-glycerol 3-phosphate  (cytosol)
   Genes: plsC [SDY_3219]
   MetaNetX MNXR95565

81. CDP-diacylglycerol synthetase (n-C18:0), EC 2.7.7.41
   CTP + H+ + 1,2-dioctadecanoyl-sn-glycerol 3-phosphate -> CDP-1,2-dioctadecanoylglycerol + Diphosphate  (cytosol)
   Genes: cdsA [SDY_0191]
   MetaNetX MNXR97160

82. Phosphatidylglycerol synthase (n-C18:0), EC 2.7.8.5
   CDP-1,2-dioctadecanoylglycerol + Glycerol 3-phosphate -> CMP + H+ + Phosphatidylglycerophosphate (dioctadecanoyl, n-C18:0)  (cytosol)
   Genes: pgsA [SDY_1106]
   MetaNetX MNXR102595

83. Phosphatidylglycerol phosphate phosphatase (n-C18:0), EC 3.1.3.27
   H2O + Phosphatidylglycerophosphate (dioctadecanoyl, n-C18:0) -> Phosphatidylglycerol (dioctadecanoyl, n-C18:0) + Phosphate  (cytosol)
   Genes: pgpA [SDY_0316] or pgpB [SDY_1354]
   MetaNetX MNXR102566

84. Lysophospholipase L2 (acyltransferase, 2-acyl-glycerophosphoethanolamine, n-C18:0)
   2-Acyl-sn-glycero-3-phosphoethanolamine (n-C18:0) + Phosphatidylglycerol (dioctadecanoyl, n-C18:0) -> Acyl phosphatidylglycerol (n-C18:0) + Sn-Glycero-3-phosphoethanolamine  (cytosol)
   Genes: pldB [SDY_3918]
   MetaNetX MNXR101174

85. Lysophospholipase L2 (acyltransferase, 2-acyl-glycerophosphoglycerol, n-C18:0)
   2-Acyl-sn-glycero-3-phosphoglycerol (n-C18:0) + Phosphatidylglycerol (dioctadecanoyl, n-C18:0) -> Acyl phosphatidylglycerol (n-C18:0) + Glycerophosphoglycerol  (cytosol)
   Genes: pldB [SDY_3918]
   MetaNetX MNXR101181

86. Phosphatidylserine syntase (n-C18:0), EC 2.7.8.8
   CDP-1,2-dioctadecanoylglycerol + L-Serine -> CMP + H+ + Phosphatidylserine (dioctadecanoyl, n-C18:0)  (cytosol)
   Genes: pssA [SDY_2828]
   MetaNetX MNXR103271

87. Phosphatidylserine decarboxylase (n-C18:0), EC 4.1.1.65
   H+ + Phosphatidylserine (dioctadecanoyl, n-C18:0) -> CO2 + Phosphatidylethanolamine (dioctadecanoyl, n-C18:0)  (cytosol)
   Genes: psd [SDY_4432]
   MetaNetX MNXR103234

88. Phosphatidate phosphatase (n-C18:0)
   H2O + 1,2-dioctadecanoyl-sn-glycerol 3-phosphate -> 1,2-Diacyl-sn-glycerol (dioctadecanoyl, n-C18:0) + Phosphate  (cytosol)
   Genes: pgpB [SDY_1354]
   MetaNetX MNXR102354

89. Diacylglycerol kinase (n-C18:0)
   1,2-Diacyl-sn-glycerol (dioctadecanoyl, n-C18:0) + ATP -> ADP + H+ + 1,2-dioctadecanoyl-sn-glycerol 3-phosphate  (cytosol)
   Genes: dgkA [SDY_4532]
   MetaNetX MNXR97098

90. Acylphosphatase (C18:0)
   H2O + Octadecanoyl-phosphate (n-C18:0) -> 2 H+ + Octadecanoate (n-C18:0) + Phosphate  (cytosol)
   Genes: SDY_0943
   MetaNetX MNXR95881

91. 2-acyl-glycerophospho-ethanolamine acyltransferase (n-C18:0), EC 2.3.1.40
   2-Acyl-sn-glycero-3-phosphoethanolamine (n-C18:0) + ATP + Octadecanoate (n-C18:0) -> AMP + Phosphatidylethanolamine (dioctadecanoyl, n-C18:0) + Diphosphate  (cytosol)
   Genes: aas [SDY_3053]
   MetaNetX MNXR94762

92. 2-acyl-glycerophospho-glycerol acyltransferase (n-C18:0)
   2-Acyl-sn-glycero-3-phosphoglycerol (n-C18:0) + ATP + Octadecanoate (n-C18:0) -> AMP + Phosphatidylglycerol (dioctadecanoyl, n-C18:0) + Diphosphate  (cytosol)
   Genes: aas [SDY_3053]
   MetaNetX MNXR94776

93. Acyl-(acyl carrier protein):phosphate acyltransferase (C18:1)
   H+ + Cis-octadec-11-enoyl-[acyl-carrier protein] (n-C18:1) + Phosphate -> Acyl carrier protein + Octadecanoyl-phosphate (n-C18:1)  (cytosol)
   Genes: acpP [SDY_2056] and plsX [SDY_2060]
   MetaNetX MNXR95401

94. Acyl-phosphate:glycerol-3-phosphate acyltransferase (C18:1)
   Glycerol 3-phosphate + Octadecanoyl-phosphate (n-C18:1) -> 1-octadec-11-enoyl-sn-glycerol 3-phosphate + H+ + Phosphate  (cytosol)
   Genes: ygiH [SDY_3242]
   MetaNetX MNXR95875

95. 1-octadec-7-enoyl-sn-glycerol 3-phosphate O-acyltransferase (n-C18:1), EC 2.3.1.51
   1-octadec-11-enoyl-sn-glycerol 3-phosphate + Cis-octadec-11-enoyl-[acyl-carrier protein] (n-C18:1) -> Acyl carrier protein + 1,2-dioctadec-11-enoyl-sn-glycerol 3-phosphate  (cytosol)
   Genes: plsC [SDY_3219]
   MetaNetX MNXR95567

96. CDP-diacylglycerol synthetase (n-C18:1), EC 2.7.7.41
   CTP + H+ + 1,2-dioctadec-11-enoyl-sn-glycerol 3-phosphate -> CDP-1,2-dioctadec-11-enoylglycerol + Diphosphate  (cytosol)
   Genes: cdsA [SDY_0191]
   MetaNetX MNXR97161

97. Phosphatidylglycerol synthase (n-C18:1), EC 2.7.8.5
   CDP-1,2-dioctadec-11-enoylglycerol + Glycerol 3-phosphate -> CMP + H+ + Phosphatidylglycerophosphate (dioctadec-11-enoyl, n-C18:1)  (cytosol)
   Genes: pgsA [SDY_1106]
   MetaNetX MNXR102596

98. Phosphatidylglycerol phosphate phosphatase (n-C18:1), EC 3.1.3.27
   H2O + Phosphatidylglycerophosphate (dioctadec-11-enoyl, n-C18:1) -> Phosphatidylglycerol (dioctadec-11-enoyl, n-C18:1) + Phosphate  (cytosol)
   Genes: pgpB [SDY_1354] or pgpA [SDY_0316]
   MetaNetX MNXR102567

99. Cyclopropane fatty acid synthase (Phosphatidylglycerol, n-C18:0), EC 2.1.1.79
   2 S-Adenosyl-L-methionine + Phosphatidylglycerol (dioctadec-11-enoyl, n-C18:1) -> 2 S-Adenosyl-L-homocysteine + Cyclopropane phosphatidylglycerol (dioctadec-11,12-cyclo-anoyl, n-C18:0 cyclo) + 2 H+  (cytosol)
   Genes: cfa [SDY_1887]
   MetaNetX MNXR96655

100. Lysophospholipase L2 (acyltransferase, 2-acyl-glycerophosphoethanolamine, n-C18:1)
   2-Acyl-sn-glycero-3-phosphoethanolamine (n-C18:1) + Phosphatidylglycerol (dioctadec-11-enoyl, n-C18:1) -> Acyl phosphatidylglycerol (n-C18:1) + Sn-Glycero-3-phosphoethanolamine  (cytosol)
   Genes: pldB [SDY_3918]
   MetaNetX MNXR101175

101. Lysophospholipase L2 (acyltransferase, 2-acyl-glycerophosphoglycerol, n-C18:1)
   2-Acyl-sn-glycero-3-phosphoglycerol (n-C18:1) + Phosphatidylglycerol (dioctadec-11-enoyl, n-C18:1) -> Acyl phosphatidylglycerol (n-C18:1) + Glycerophosphoglycerol  (cytosol)
   Genes: pldB [SDY_3918]
   MetaNetX MNXR101182

102. Phosphatidylserine syntase (n-C18:1), EC 2.7.8.8
   CDP-1,2-dioctadec-11-enoylglycerol + L-Serine -> CMP + H+ + Phosphatidylserine (dioctadec-11-enoyl, n-C18:1)  (cytosol)
   Genes: pssA [SDY_2828]
   MetaNetX MNXR103272

103. Phosphatidylserine decarboxylase (n-C18:1), EC 4.1.1.65
   H+ + Phosphatidylserine (dioctadec-11-enoyl, n-C18:1) -> CO2 + Phosphatidylethanolamine (dioctadec-11-enoyl, n-C18:1)  (cytosol)
   Genes: psd [SDY_4432]
   MetaNetX MNXR103235

104. Cyclopropane fatty acid synthase (Phosphatidylethanolamine, n-C18:0), EC 2.1.1.79
   2 S-Adenosyl-L-methionine + Phosphatidylethanolamine (dioctadec-11-enoyl, n-C18:1) -> 2 S-Adenosyl-L-homocysteine + Cyclopropane phosphatidylethanolamine (dioctadec-11,12-cyclo-anoyl, n-C18:0 cyclo) + 2 H+  (cytosol)
   Genes: cfa [SDY_1887]
   MetaNetX MNXR96654

105. Phosphatidate phosphatase (n-C18:1)
   H2O + 1,2-dioctadec-11-enoyl-sn-glycerol 3-phosphate -> 1,2-Diacyl-sn-glycerol (dioctadec-11-enoyl, n-C18:1) + Phosphate  (cytosol)
   Genes: pgpB [SDY_1354]
   MetaNetX MNXR102356

106. Diacylglycerol kinase (n-C18:1)
   1,2-Diacyl-sn-glycerol (dioctadec-11-enoyl, n-C18:1) + ATP -> ADP + H+ + 1,2-dioctadec-11-enoyl-sn-glycerol 3-phosphate  (cytosol)
   Genes: dgkA [SDY_4532]
   MetaNetX MNXR97100

107. Acylphosphatase (C18:1)
   H2O + Octadecanoyl-phosphate (n-C18:1) -> 2 H+ + Octadecenoate (n-C18:1) + Phosphate  (cytosol)
   Genes: SDY_0943
   MetaNetX MNXR95882

108. 2-acyl-glycerophospho-ethanolamine acyltransferase (n-C18:1)
   2-Acyl-sn-glycero-3-phosphoethanolamine (n-C18:1) + ATP + Octadecenoate (n-C18:1) -> AMP + Phosphatidylethanolamine (dioctadec-11-enoyl, n-C18:1) + Diphosphate  (cytosol)
   Genes: aas [SDY_3053]
   MetaNetX MNXR94763

109. 2-acyl-glycerophospho-glycerol acyltransferase (n-C18:1)
   2-Acyl-sn-glycero-3-phosphoglycerol (n-C18:1) + ATP + Octadecenoate (n-C18:1) -> AMP + Phosphatidylglycerol (dioctadec-11-enoyl, n-C18:1) + Diphosphate  (cytosol)
   Genes: aas [SDY_3053]
   MetaNetX MNXR94777

110. Aldose reductase (acetol)
   Acetol cytosol + H+ + NADH -> (R)-Propane-1,2-diol + NAD+  (cytosol)
   Genes: gldA [SDY_3780]
   MetaNetX MNXR95790

111. Glycerophosphodiester phosphodiesterase (Glycerophosphocholine), EC 3.1.4.46, 3.1.4.2
   Sn-Glycero-3-phosphocholine + H2O -> Choline + Glycerol 3-phosphate + H+  (periplasm)
   Genes: glpQ [SDY_2434]
   Rhea 16061, 16063; KEGG R01030; MetaNetX MNXR100410

112. Glycerophosphodiester phosphodiesterase (Glycerophosphoserine), EC 3.1.4.46
   Glycerophosphoserine + H2O -> Glycerol 3-phosphate + H+ + L-Serine  (periplasm)
   Genes: glpQ [SDY_2434]
   Rhea 29877, 29875; MetaNetX MNXR100412

113. Glycerophosphodiester phosphodiesterase (Glycerophosphoinositol), EC 3.1.4.44
   Sn-Glycero-3-phospho-1-inositol + H2O -> Glycerol 3-phosphate + H+ + Myo-Inositol  (periplasm)
   Genes: glpQ [SDY_2434]
   Rhea 16502, 16501; KEGG R01193; MetaNetX MNXR100414

114. Lysophospholipase L2 (2-acylglycerophosphoglycerol, n-C16:1)
   2-Acyl-sn-glycero-3-phosphoglycerol (n-C16:1) + H2O -> Glycerophosphoglycerol + H+ + Hexadecenoate (n-C16:1)  (cytosol)
   Genes: pldB [SDY_3918]
   MetaNetX MNXR101194

115. Lysophospholipase L2 (2-acylglycerophosphoglycerol, n-C18:0)
   2-Acyl-sn-glycero-3-phosphoglycerol (n-C18:0) + H2O -> Glycerophosphoglycerol + H+ + Octadecanoate (n-C18:0)  (cytosol)
   Genes: pldB [SDY_3918]
   MetaNetX MNXR101195

116. Lysophospholipase L2 (2-acylglycerophosphoglycerol, n-C18:1)
   2-Acyl-sn-glycero-3-phosphoglycerol (n-C18:1) + H2O -> Glycerophosphoglycerol + H+ + Octadecenoate (n-C18:1)  (cytosol)
   Genes: pldB [SDY_3918]
   MetaNetX MNXR101196

117. Lysophospholipase L2 (2-acylglycerophosphotidate, n-C12:0), EC 3.1.1.5
   2-dodecanoyl-sn-glycerol 3-phosphate + H2O -> Dodecanoate (n-C12:0) + Glycerol 3-phosphate + 2 H+  (cytosol)
   Genes: pldB [SDY_3918]
   MetaNetX MNXR101162

118. Glycerol-3-phosphate acyltransferase (C12:0), EC 2.3.1.15
   Dodecanoyl-ACP (n-C12:0ACP) + Glycerol 3-phosphate -> 1-dodecanoyl-sn-glycerol 3-phosphate + Acyl carrier protein  (cytosol)
   Genes: acpP [SDY_2056] and plsB [SDY_4533]
   MetaNetX MNXR99854

Subsystem: Glycerophospholipid Metabolism